N-acetylglucosamine-1-phosphodiester alpha-N-acetylglucosaminidase
Rhea reaction RHEA:24372

Enzyme classification: EC 3.1.4.45, N-acetylglucosamine-1-phosphodiester alpha-N-acetylglucosaminidase
Equation: N(4)-[6-(N-acetyl-alpha-D-glucosaminyl-1-phospho)-alpha-D-mannosyl-(1->2)-alpha-D-mannosyl-(glycan)]-L-asparaginyl-[protein] + H2O = N(4)-[6-phospho-alpha-D-mannosyl-(1->2)-alpha-D-mannosyl-(glycan)]-L-asparaginyl-[protein] + N-acetyl-D-glucosamine + H(+)
Left side:
- N(4)-[6-(N-acetyl-alpha-D-glucosaminyl-1-phospho)-alpha-D-mannosyl-(1->2)-alpha-D-mannosyl-(glycan)]-L-asparaginyl-[protein]: GENERIC:14508; reactive part N(4)-[6-(N-acetyl-alpha-D-glucosaminyl-1-phospho)-alpha-D-mannosyl-(1->2)-alpha-D-mannosyl-glycan]-L-asparagine residue (CHEBI:140369)
- H2O [water]: CHEBI:15377; formula H2O, charge 0; SMILES O
Right side:
- N(4)-[6-phospho-alpha-D-mannosyl-(1->2)-alpha-D-mannosyl-(glycan)]-L-asparaginyl-[protein]: GENERIC:14509; reactive part N(4)-[6-phospho-alpha-D-mannosyl-(1->2)-alpha-D-mannosyl-glycan]-L-asparagine residue (CHEBI:140371)
- N-acetyl-D-glucosamine: CHEBI:506227; formula C8H15NO6, charge 0; SMILES CC(=O)N[C@H]1C(O)O[C@H](CO)[C@@H](O)[C@@H]1O
- H(+) [hydron]: CHEBI:15378; formula H, charge 1; SMILES [H+]
Reaction SMILES (left to right): *N[C@@H](CC(=O)N*O[C@H]1O[C@H](CO)[C@@H](O)[C@H](O)[C@@H]1O[C@H]1O[C@H](COP(=O)([O-])O[C@H]2O[C@H](CO)[C@@H](O)[C@H](O)[C@H]2NC(C)=O)[C@H](O)[C@H](O)[C@H]1O)C(*)=O.[H]O[H]>>*N[C@@H](CC(=O)N*O[C@H]1O[C@H](CO)[C@@H](O)[C@H](O)[C@@H]1O[C@H]1O[C@H](COP(=O)([O-])[O-])[C@H](O)[C@H](O)[C@H]1O)C(*)=O.CC(=O)N[C@H]1C(O)O[C@H](CO)[C@@H](O)[C@@H]1O.[H+]
Status: approved, chemically balanced.
Gene Ontology function: GO:0003944 N-acetylglucosamine-1-phosphodiester alpha-N-acetylglucosaminidase activity
Cross-references: KEGG R04373

Enzymes curated in Swiss-Prot (3 proteins, 3 organisms):
- Bos taurus (Bovine): NAGPA, N-acetylglucosamine-1-phosphodiester alpha-N-acetylglucosaminidase (P68827)
- Homo sapiens (Human): NAGPA, N-acetylglucosamine-1-phosphodiester alpha-N-acetylglucosaminidase (Q9UK23)
- Mus musculus (Mouse): Nagpa, N-acetylglucosamine-1-phosphodiester alpha-N-acetylglucosaminidase (Q8BJ48)

Literature: PMID:6263889
